Text mining of the figure suggests these Homo sapiens genes: LAT, ZAP70, PTEN, CD28, APC

Caption: The PD-1/PD-L1 pathway plays a role in immunosuppression. PD-L1 is abnormally expressed on tumor cells and APCs in the tumor microenvironment. When PD-L1 interact with PD-1, PD-1 can recruit tyrosine phosphatase SHP2, inactivating CD28 and T cell receptor (TCR) function and signaling pathway: PI3K/PIP3/Akt or RAS/MEK/ERK, which decreases CD8+ T cell proliferation, survival, and cytokine production.
Paper: Recent Advancement of PD-L1 Detection Technologies and Clinical Applications in the Era of Precision Cancer Therapy. Yuanfeng Zhang, et al. J Cancer. 2023;14(5). PMC10088895, F1
Pathway figure: PD-1/PD-L1 pathway plays a role in immunosuppression
